Category: Rho GDI
Organism: Homo sapiens
Source: UniProt family, family

Members (3):
ARHGDIA, ARHGDIB, ARHGDIG